Reaction: acetyl-CoA + Poly(sialoside) = CoA + Polysialic acid acetylated at O-7
Not balanced or not checked.
Compounds:
- acetyl-CoA (MNXM1104266; chebi:57288), C23H34N7O17P3S, charge -4, SMILES CC(=O)SCCNC(=O)CCNC(=O)[C@H](O)C(C)(C)COP(=O)([O-])OP(=O)([O-])OC[C@H]1O[C@@H](N2C=NC3=C2N=CN=C3N)[C@H](O)[C@@H]1OP(=O)([O-])[O-]
- Poly(sialoside) (MNXM77484; seedM:cpd12069)
- CoA (MNXM727276; chebi:57287), C21H32N7O16P3S, charge -4, SMILES CC(C)(COP(=O)([O-])OP(=O)([O-])OC[C@H]1O[C@@H](N2C=NC3=C2N=CN=C3N)[C@H](O)[C@@H]1OP(=O)([O-])[O-])[C@@H](O)C(=O)NCCC(=O)NCCS
- Polysialic acid acetylated at O-7 (MNXM731453; seedM:cpd12561)

The same reaction in each source database:
- ModelSEED: Acetyl-CoA + Poly(sialoside) = CoA + Polysialic acid acetylated at O-7

Names: Acetyl-CoA:polysialic-acid O-acetyltransferase

Source identifiers: ModelSEED rxn39467
MetaNetX MNXR182967
